Transcription factor: ZNF322 (zinc finger protein 322)
Species: Homo sapiens
Database: OmniPath curated transcription factor targets

Targets, with the resources that list them (2):
- NANOG (Nanog homeobox): CollecTRI, SIGNOR; PMID 24550733
- POU5F1 (POU class 5 homeobox 1): CollecTRI, SIGNOR; PMID 24550733
